Compound: Mycinamicin VI
KEGG compound C15682

[Properties]
* Formula: C35H57NO11
* Exact mass: 667.3932
* Mol weight: 667.83
* Sequence: 0 Mtk  1 Mtd  2 Mad  3 Man  4 Mte  5 Mtk  6 Mtd  7 Man
* Type: PK
* Organism: Micromonospora griseorubida
* Gene: 0-2 mycAI [UP:Q83WF0]; 3 mycAII [UP:Q83WE9]; 4-5 mycAIII [UP:Q83WE8]; 6 mycAIV [UP:Q83WE7]; 7 mycAV [UP:Q83WE6]

[Reactions]
* Mycinamicin VI + S-Adenosyl-L-methionine <=> Mycinamicin III + S-Adenosyl-L-homocysteine (R09822, EC 2.1.1.238)
* dTDP-6-deoxy-D-allose + Mycinamicin VII <=> Mycinamicin VI + dTDP (R10874, EC 2.4.1.-)

[Pathways]
* Biosynthesis of 12-, 14- and 16-membered macrolides (map00522)
* Metabolic pathways (map01100)
* Biosynthesis of secondary metabolites (map01110)

[Modules]
* Mycinamicin biosynthesis, malonyl-CoA + methylmalonyl-CoA => protomycinolide IV => mycinamicin II (M00934)

[Classification]
* Lipids > PK  Polyketides > PK04 Macrolides and lactone polyketides

[Cross-references]
* PubChem: 47205008
* ChEBI: 63285
* KNApSAcK: C00018487
* PDB-CCD: MVI[PDBj]
* J-GLOBAL: J254.851H
